Lypla1: innate immunity interactions
Curated in InnateDB. Organism: Mus musculus.

Eed physically associates with Lypla1 (physical association). coimmunoprecipitation, stem cell, embryo, PMID 24457600